MNXR161873: Phospholipid: diacylglycerol acyltransferase (16:0/20:4(5Z,8Z,11Z,14Z)/16:0)

Reaction: 1,2-Diacyl-sn-glycerol(16:0/20:4(5Z,8Z,11Z,14Z)) + Phosphatidylcholine(20:5(5Z,8Z,11Z,14Z,17Z)/16:0) = 1-20:5(5Z,8Z,11Z,14Z,17Z)-2-lysophosphatidylcholine + Triacylglycerol (16:0/20:4(5Z,8Z,11Z,14Z)/16:0)
Not balanced or not checked.

The same reaction in each source database:
- BiGG PLDAGAT_PALM_ARA_PALM_PC_6_c (Phospholipid: diacylglycerol acyltransferase (16:0/20:4(5Z,8Z,11Z,14Z)/16:0)): 1-20:5(5Z,8Z,11Z,14Z,17Z)-2-lysophosphatidylcholine + Triacylglycerol (16:0/20:4(5Z,8Z,11Z,14Z)/16:0) = Phosphatidylcholine(20:5(5Z,8Z,11Z,14Z,17Z)/16:0) + 1,2-Diacyl-sn-glycerol(16:0/20:4(5Z,8Z,11Z,14Z))
